Curated chemical-gene interactions, Comparative Toxicogenomics Database (part 2 of 2)
Organism: Rattus norvegicus

- POMC protein results in decreased abundance of the compound (PMID 11518849)
- POMC protein results in decreased secretion of the compound (PMID 12742521)
- POMC protein results in increased abundance of the compound (PMID 10518784, 7588239)
- POMC protein results in increased secretion of the compound (PMID 11132610)
- POMC results in increased secretion of the compound (PMID 1659878)
- SB 203580 inhibits the reaction [POMC protein modified form results in increased secretion of the compound] (PMID 20837582)
- Dactinomycin inhibits the reaction [the compound results in increased expression of PTGS2 mRNA] (PMID 18650268)
- Dactinomycin inhibits the reaction [the compound results in increased expression of PTGS2 protein] (PMID 18650268)
- [the compound co-treated with PTH protein] results in decreased expression of TNFRSF11B mRNA (PMID 17476578)
- [the compound co-treated with PTH protein] results in decreased expression of TNFSF11 mRNA (PMID 17476578)
- Enalapril inhibits the reaction [the compound results in decreased expression of RUNX2 mRNA] (PMID 30423288)
- the compound results in increased expression of and affects the localization of S100B protein (PMID 38259729)
- [Ethanol co-treated with the compound] results in increased expression of and affects the localization of S100B protein (PMID 38259729)
- O-1602 compound inhibits the reaction [the compound results in increased expression of SLC18A3 protein] (PMID 32733244)
- the compound inhibits the reaction [SLC22A2 protein results in increased uptake of Tetraethylammonium] (PMID 9830022)
- the compound inhibits the reaction [SLC22A3 protein results in increased transport of 1-Methyl-4-phenylpyridinium] (PMID 16928864)
- the compound inhibits the reaction [SLC22A3 protein results in increased transport of Histamine] (PMID 16928864)
- the compound inhibits the reaction [SLC22A3 protein results in increased uptake of Tetraethylammonium] (PMID 9830022)
- [the compound results in decreased activity of SLC22A3 protein] inhibits the reaction [Epinephrine results in increased abundance of Epinephrine metabolite] (PMID 19053318)
- [the compound results in decreased activity of SLC22A3 protein] which results in decreased abundance of Epinephrine (PMID 19053318)
- [the compound results in decreased activity of SLC22A3 protein] which results in decreased import of Phenylephrine (PMID 21140131)
- [the compound results in decreased activity of SLC22A3 protein] which results in decreased import of Synephrine (PMID 21140131)
- O-1602 compound inhibits the reaction [the compound results in increased expression of SLC22A8 protein] (PMID 32733244)
- Enalapril inhibits the reaction [the compound results in decreased expression of SPP1 mRNA] (PMID 30423288)
- 3-methyladenine inhibits the reaction [the compound results in decreased expression of SQSTM1 protein] (PMID 38759937)
- bafilomycin A1 inhibits the reaction [the compound results in decreased expression of SQSTM1 protein] (PMID 38759937)
- Sirolimus promotes the reaction [the compound results in decreased expression of SQSTM1 protein] (PMID 38759937)
- [the compound co-treated with oleoyl-estrone] affects the expression of SREBF1 mRNA (PMID 19545626)
- Mifepristone inhibits the reaction [the compound results in decreased expression of STAR mRNA] (PMID 37972751)
- Mifepristone inhibits the reaction [the compound results in decreased expression of STAR protein] (PMID 37972751)
- [Mirex co-treated with the compound] results in increased activity of TAT protein (PMID 2893471)
- the compound inhibits the reaction [TGFB1 protein results in increased secretion of VEGFA protein] (PMID 16598785)
- Mifepristone inhibits the reaction [the compound results in decreased expression of TGFBR1 mRNA] (PMID 32663519)
- [the compound co-treated with Isoflurophate] results in increased expression of TNF mRNA (PMID 28782715)
- O-1602 compound inhibits the reaction [the compound results in increased expression of TNF protein] (PMID 32733244)
- Mifepristone inhibits the reaction [the compound results in increased expression of TNFRSF11B mRNA] (PMID 29981921)
- Mifepristone inhibits the reaction [the compound results in decreased expression of TNFSF11 mRNA] (PMID 29981921)
- 1,3-bis(4-hydroxyphenyl)-4-methyl-5-(4-(2-piperidinylethoxy)phenol)-1H-pyrazole inhibits the reaction [Estradiol inhibits the reaction [the compound results in increased expression of TRAF6 protein]] (PMID 29625166)
- the compound results in increased expression of and results in increased ubiquitination of TRAF6 protein (PMID 29625166)
- Estradiol inhibits the reaction [the compound results in increased expression of and results in increased ubiquitination of TRAF6 protein] (PMID 29625166)
- Estradiol promotes the reaction [Testosterone inhibits the reaction [the compound results in increased ubiquitination of TRAF6 protein]] (PMID 29625166)
- Flutamide inhibits the reaction [Estradiol inhibits the reaction [the compound results in increased expression of TRAF6 protein]] (PMID 29625166)
- Testosterone inhibits the reaction [the compound results in increased ubiquitination of TRAF6 protein] (PMID 29625166)
- Testosterone promotes the reaction [Estradiol inhibits the reaction [the compound results in increased expression of and results in increased ubiquitination of TRAF6 protein]] (PMID 29625166)
- TSC22D3 protein affects the reaction [the compound results in decreased susceptibility to Doxorubicin] (PMID 24480152)

Effects on cell and tissue processes:
- BCL2L1 protein inhibits the reaction [the compound inhibits the reaction [Doxorubicin affects activation of cysteine-type endopeptidase activity involved in apoptotic process]], in Myocytes, Cardiac, Cell Line (PMID 24480152)
- the compound inhibits the reaction [Doxorubicin affects activation of cysteine-type endopeptidase activity involved in apoptotic process], in Myocytes, Cardiac, Cell Line (PMID 24480152)
- TSC22D3 protein affects the reaction [the compound inhibits the reaction [Doxorubicin affects activation of cysteine-type endopeptidase activity involved in apoptotic process]], in Myocytes, Cardiac, Cell Line (PMID 24480152)
- the compound results in decreased apoptotic process, in Hippocampus (PMID 7825917)
- the compound results in increased autophagosome organization, in Fetus, Chondrocytes, Cells, Cultured (PMID 38759937)
- [Caffeine results in decreased C21-steroid hormone biosynthetic process] which results in decreased abundance of the compound, in Adrenal Cortex (PMID 29343424)
- [Nicotine results in increased C21-steroid hormone biosynthetic process] which results in increased abundance of the compound, in Placenta (PMID 29486207)
- the compound results in increased cell death, in PC12 Cells (PMID 29625166)
- Estradiol inhibits the reaction [the compound results in increased cell death], in PC12 Cells (PMID 29625166)
- Estradiol promotes the reaction [Testosterone inhibits the reaction [the compound results in increased cell death]], in PC12 Cells (PMID 29625166)
- Testosterone inhibits the reaction [the compound results in increased cell death], in PC12 Cells (PMID 29625166)
- Testosterone promotes the reaction [Estradiol inhibits the reaction [the compound results in increased cell death]], in PC12 Cells (PMID 29625166)
- the compound results in decreased cell population proliferation, in Embryonic Structures, Neural Stem Cells (PMID 16707792)
- the compound results in decreased cell population proliferation, in Dentate Gyrus (PMID 17612590)
- the compound results in decreased cell population proliferation, in Ciliary Body (PMID 20529586)
- the compound results in decreased cell population proliferation, in Lateral Ventricles (PMID 20955318)
- the compound results in decreased cell population proliferation, in Hippocampus (PMID 20955318)
- the compound results in decreased cell population proliferation, in Olfactory Mucosa (PMID 20955318)
- the compound results in decreased cell population proliferation, in Cerebral Cortex, Neurons, Cells, Cultured (PMID 24667322)
- IGF2 protein inhibits the reaction [the compound results in decreased cell population proliferation], in Cerebral Cortex, Neurons, Cells, Cultured (PMID 24667322)
- Mifepristone inhibits the reaction [the compound results in decreased cell population proliferation], in Embryonic Structures, Neural Stem Cells (PMID 16707792)
- Paroxetine inhibits the reaction [the compound results in decreased cell population proliferation], in Dentate Gyrus (PMID 17612590)
- Paroxetine inhibits the reaction [the compound results in decreased cell population proliferation], in Ciliary Body (PMID 20529586)
- the compound results in decreased cellular oxygen homeostasis, in Cerebral Cortex (PMID 22244747)
- the compound results in decreased cellular oxygen homeostasis, in Corpus Striatum (PMID 22244747)
- [the compound results in decreased cellular oxygen homeostasis] which results in decreased abundance of Oxygen, in Cerebral Cortex (PMID 22244747)
- [the compound results in decreased cellular oxygen homeostasis] which results in decreased abundance of Oxygen, in Corpus Striatum (PMID 22244747)
- the compound results in increased cellular response to corticosterone stimulus, in PC12 Cells (PMID 27988398)
- so-ochim-tang-gamibang inhibits the reaction [the compound results in increased cellular response to corticosterone stimulus], in PC12 Cells (PMID 27988398)
- the compound promotes the reaction [Hydrogen Peroxide results in increased cellular response to DNA damage stimulus], in Lymphocytes (PMID 27402529)
- Carbenoxolone inhibits the reaction [[Sodium Glutamate results in increased corticosteroid hormone secretion] which results in increased abundance of the compound], in Plasma (PMID 31077719)
- [Dexamethasone affects corticosteroid hormone secretion] which results in decreased abundance of the compound, in Serum (PMID 32445661)
- [Dexamethasone affects corticosteroid hormone secretion] which results in decreased abundance of the compound, in Fetus, Serum (PMID 32445661)
- [Sodium Glutamate results in increased corticosteroid hormone secretion] which results in increased abundance of the compound, in Plasma (PMID 31077719)
- [Ascorbic Acid co-treated with alpha-Tocopherol] inhibits the reaction [[sodium arsenite results in increased corticosterone secretion] which results in increased abundance of the compound], in Plasma (PMID 37704839)
- [Cadmium Chloride results in increased corticosterone secretion] which results in increased abundance of the compound, in Serum (PMID 37972751)
- [Celecoxib affects corticosterone secretion] which affects the secretion of the compound, in Serum (PMID 19129380)
- [Eicosapentaenoic Acid affects corticosterone secretion] which affects the secretion of the compound, in Serum (PMID 19129380)
- [Oxygen deficiency affects corticosterone secretion] which results in increased abundance of the compound, in Plasma (PMID 35378222)
- [Oxygen deficiency affects corticosterone secretion] which results in increased abundance of the compound, in Fetus, Plasma (PMID 35378222)
- [sodium arsenite results in increased corticosterone secretion] which results in increased abundance of the compound, in Plasma (PMID 37704839)
- [TLR3 protein affects corticosterone secretion] which results in increased abundance of the compound, in Plasma (PMID 28726298)
- [Toluene results in increased corticosterone secretion] which results in increased abundance of the compound, in Serum (PMID 37944760)
- [triadimefon affects corticosterone secretion] which results in decreased abundance of the compound, in Fetus, Serum (PMID 34508824)
- [triphenyltin results in decreased expression of the compound] which results in decreased corticosterone secretion, in Serum (PMID 31765896)
- Metyrapone inhibits the reaction [[Ozone results in increased abundance of the compound] which results in increased cytokine production involved in inflammatory response], in Lung (PMID 27037194)
- Metyrapone inhibits the reaction [[Ozone results in increased abundance of the compound] which results in increased cytokine production involved in inflammatory response], in Plasma (PMID 27037194)
- [Ozone results in increased abundance of the compound] which results in increased cytokine production involved in inflammatory response, in Lung (PMID 27037194)
- [Ozone results in increased abundance of the compound] which results in increased cytokine production involved in inflammatory response, in Plasma (PMID 27037194)
- the compound results in increased DNA catabolic process, endonucleolytic, in Hippocampus, Astrocytes, Cells, Cultured (PMID 38259729)
- [the compound results in increased DNA catabolic process, endonucleolytic] which results in increased expression of H2AX protein, in Hippocampus, Astrocytes, Cells, Cultured (PMID 38259729)
- [Ethanol co-treated with the compound] results in increased DNA catabolic process, endonucleolytic, in Hippocampus, Astrocytes, Cells, Cultured (PMID 38259729)
- [[Ethanol co-treated with the compound] results in increased DNA catabolic process, endonucleolytic] which results in increased expression of H2AX protein, in Hippocampus, Astrocytes, Cells, Cultured (PMID 38259729)
- astragaloside VI affects the reaction [[the compound affects dopamine secretion, neurotransmission] which affects the secretion of Dopamine], in Brain (PMID 36559001)
- astragaloside VI inhibits the reaction [[the compound results in decreased dopamine secretion, neurotransmission] which results in decreased secretion of Dopamine], in PC12 Cells (PMID 36559001)
- the compound results in increased extracellular vesicle biogenesis, in Hippocampus, Astrocytes, Cells, Cultured (PMID 38259729)
- [Ethanol co-treated with the compound] results in increased extracellular vesicle biogenesis, in Hippocampus, Astrocytes, Cells, Cultured (PMID 38259729)
- [Ethanol affects glucocorticoid metabolic process] which affects the abundance of the compound, in Serum (PMID 32535229)
- [Ethanol affects glucocorticoid metabolic process] which results in increased abundance of the compound, in Fetus, Serum (PMID 32535229)
- [Ozone affects glucocorticoid metabolic process] which results in increased abundance of the compound, in Plasma (PMID 34051339)
- the compound results in increased glutathione metabolic process, in Brain, Mitochondria (PMID 22244747)
- [the compound results in increased glutathione metabolic process] which results in increased oxidation of Glutathione, in Brain, Mitochondria (PMID 22244747)
- the compound results in decreased histone H3-K9 acetylation, in Knee, Cartilage, Articular, Chondrocytes, Cells, Cultured (PMID 29660438)
- the compound results in decreased histone H3-K9 acetylation, in Cartilage, Articular, Chondrocytes, Cells, Cultured (PMID 32663519)
- [the compound results in decreased histone H3-K9 acetylation] which results in decreased expression of COL2A1 mRNA, in Cartilage, Articular, Chondrocytes, Cells, Cultured (PMID 32663519)
- [the compound results in decreased histone H3-K9 acetylation] which results in decreased expression of SOX9 mRNA, in Cartilage, Articular, Chondrocytes, Cells, Cultured (PMID 32663519)
- [the compound results in decreased histone H3-K9 acetylation] which results in decreased expression of TGFBR1 mRNA, in Cartilage, Articular, Chondrocytes, Cells, Cultured (PMID 32663519)
- Mifepristone inhibits the reaction [the compound results in decreased histone H3-K9 acetylation], in Knee, Cartilage, Articular, Chondrocytes, Cells, Cultured (PMID 29660438)
- Mifepristone inhibits the reaction [[the compound results in decreased histone H3-K9 acetylation] which results in decreased expression of COL2A1 mRNA], in Cartilage, Articular, Chondrocytes, Cells, Cultured (PMID 32663519)
- Mifepristone inhibits the reaction [[the compound results in decreased histone H3-K9 acetylation] which results in decreased expression of SOX9 mRNA], in Cartilage, Articular, Chondrocytes, Cells, Cultured (PMID 32663519)
- Mifepristone inhibits the reaction [[the compound results in decreased histone H3-K9 acetylation] which results in decreased expression of TGFBR1 mRNA], in Cartilage, Articular, Chondrocytes, Cells, Cultured (PMID 32663519)
- [daidzein affects hormone metabolic process] which results in increased abundance of the compound, in Plasma (PMID 39954026)
- the compound results in increased hypermethylation of CpG island, in Testis (PMID 37972751)
- Mifepristone inhibits the reaction [the compound results in increased hypermethylation of CpG island], in Testis (PMID 37972751)
- the compound affects lipid catabolic process, in Urinary Bladder, Urothelium (PMID 32733244)
- [the compound affects lipid catabolic process] which results in increased abundance of Malondialdehyde, in Urinary Bladder, Urothelium (PMID 32733244)
- [the compound co-treated with Oxytocin] results in decreased lipid catabolic process, in Plasma (PMID 27402529)
- O-1602 compound inhibits the reaction [[the compound affects lipid catabolic process] which results in increased abundance of Malondialdehyde], in Urinary Bladder, Urothelium (PMID 32733244)
- the compound results in increased membrane lipid catabolic process, in Muscle, Skeletal (PMID 10197309)
- Vitamin E inhibits the reaction [the compound results in increased membrane lipid catabolic process], in Muscle, Skeletal (PMID 10197309)
- the compound results in decreased mesenchymal cell differentiation involved in bone development, in Bone Marrow, Mesenchymal Stem Cells (PMID 30423288)
- the compound results in decreased mitochondrial genome maintenance, in Corpus Striatum, Mitochondria (PMID 22244747)
- the compound results in decreased mitochondrial genome maintenance, in Hippocampus, Mitochondria (PMID 22244747)
- the compound results in increased NAD metabolic process, in Cerebral Cortex (PMID 22244747)
- [the compound results in increased NAD metabolic process] which results in increased reduction of NAD, in Cerebral Cortex (PMID 22244747)
- the compound results in increased negative regulation of cell population proliferation, in Adrenal Cortex, Cells, Cultured (PMID 29343424)
- the compound results in increased negative regulation of cytochrome-c oxidase activity, in Brain, Mitochondria (PMID 22244747)
- the compound results in increased negative regulation of mitochondrial electron transport, NADH to ubiquinone, in Brain, Mitochondria (PMID 22244747)
- [the compound results in increased negative regulation of testosterone biosynthetic process] which results in decreased abundance of Testosterone, in Testis (PMID 37972751)
- Mifepristone inhibits the reaction [[the compound results in increased negative regulation of testosterone biosynthetic process] which results in decreased abundance of Testosterone], in Testis (PMID 37972751)
- the compound affects the reaction [Isoflurophate affects neuroinflammatory response], in Brain (PMID 28782715)
- astragaloside VI inhibits the reaction [the compound results in increased neuron apoptotic process], in PC12 Cells (PMID 36559001)
- the compound results in increased nucleologenesis, in Hippocampus, Astrocytes, Cells, Cultured (PMID 38259729)
- BCL2L1 protein affects the reaction [the compound inhibits the reaction [Doxorubicin affects positive regulation of cardiac muscle cell apoptotic process]], in Myocytes, Cardiac, Cell Line (PMID 24480152)
- the compound inhibits the reaction [Doxorubicin affects positive regulation of cardiac muscle cell apoptotic process], in Myocytes, Cardiac, Cell Line (PMID 24480152)
- TSC22D3 protein affects the reaction [the compound inhibits the reaction [Doxorubicin affects positive regulation of cardiac muscle cell apoptotic process]], in Myocytes, Cardiac, Cell Line (PMID 24480152)
- [[Diethylhexyl Phthalate co-treated with procymidone] results in increased positive regulation of corticosteroid hormone secretion] which results in increased secretion of the compound, in Plasma (PMID 34051340)
- [Ethanol results in decreased positive regulation of glucocorticoid biosynthetic process] which results in increased abundance of the compound, in Fetus, Adrenal Cortex (PMID 26188107)
- the compound results in decreased positive regulation of mitochondrial membrane potential, in Brain, Mitochondria (PMID 22244747)
- the compound results in increased positive regulation of multicellular organism growth, in Body Regions (PMID 22244747)
- the compound results in increased positive regulation of reactive oxygen species biosynthetic process, in Brain, Mitochondria (PMID 22244747)
- the compound affects reactive nitrogen species metabolic process, in Urinary Bladder, Urothelium (PMID 32733244)
- [the compound affects reactive nitrogen species metabolic process] which results in increased abundance of 3-nitrotyrosine, in Urinary Bladder, Urothelium (PMID 32733244)
- O-1602 compound inhibits the reaction [[the compound affects reactive nitrogen species metabolic process] which results in increased abundance of 3-nitrotyrosine], in Urinary Bladder, Urothelium (PMID 32733244)
- the compound results in increased reactive oxygen species biosynthetic process, in Cerebral Cortex, Neurons, Cells, Cultured (PMID 24667322)
- IGF2 protein inhibits the reaction [the compound results in increased reactive oxygen species biosynthetic process], in Cerebral Cortex, Neurons, Cells, Cultured (PMID 24667322)
- [IGF2R protein co-treated with IGF1R protein] affects the reaction [IGF2 protein inhibits the reaction [the compound results in increased reactive oxygen species biosynthetic process]], in Cerebral Cortex, Neurons, Cells, Cultured (PMID 24667322)
- the compound inhibits the reaction [Mifepristone results in decreased regulation of blood pressure], in Blood Vessels (PMID 3692572)
- the compound results in increased regulation of blood pressure, in Blood Vessels (PMID 540439)
- [[Dust results in increased abundance of Organophosphorus Compounds] which affects regulation of corticosterone secretion] which results in decreased secretion of the compound, in Serum (PMID 39658253)
- [Cisplatin affects regulation of metabolic process] which results in increased abundance of the compound, in Kidney (PMID 31926187)
- the compound affects regulation of mitochondrial membrane potential, in Cerebral Cortex, Neurons, Cells, Cultured (PMID 24667322)
- IGF2 protein inhibits the reaction [the compound affects regulation of mitochondrial membrane potential], in Cerebral Cortex, Neurons, Cells, Cultured (PMID 24667322)
- [IGF2R protein co-treated with IGF1R protein] inhibits the reaction [IGF2 protein inhibits the reaction [the compound affects regulation of mitochondrial membrane potential]], in Cerebral Cortex, Neurons, Cells, Cultured (PMID 24667322)
- the compound results in decreased regulation of organ growth, in Muscle, Skeletal (PMID 10197309)
- Vitamin E inhibits the reaction [the compound results in decreased regulation of organ growth], in Muscle, Skeletal (PMID 10197309)
- [PF 3845 results in decreased response to immobilization stress] which results in decreased secretion of the compound, in Plasma (PMID 29579222)
- the compound results in increased response to stress, in PC12 Cells (PMID 27988398)
- so-ochim-tang-gamibang inhibits the reaction [the compound results in increased response to stress], in PC12 Cells (PMID 27988398)
- astragaloside VI affects the reaction [[the compound affects serotonin secretion, neurotransmission] which affects the secretion of Serotonin], in Brain (PMID 36559001)
- astragaloside VI inhibits the reaction [[the compound results in decreased serotonin secretion, neurotransmission] which results in decreased secretion of Serotonin], in PC12 Cells (PMID 36559001)
- [dimethomorph affects steroid metabolic process] which results in decreased abundance of the compound, in Plasma (PMID 36410587)
- [Ethanol affects steroid metabolic process] which affects the abundance of the compound, in Serum (PMID 34454011)
- [Ethanol affects steroid metabolic process] which results in decreased abundance of the compound, in Adrenal Glands (PMID 34454011)
- [Linuron affects steroid metabolic process] which results in decreased abundance of the compound, in Plasma (PMID 36410587)
- [perfluorotetradecanoic acid affects steroid metabolic process] which results in increased abundance of the compound, in Serum (PMID 38205621)
- the compound results in decreased superoxide dismutase activity, in Plasma (PMID 27402529)
- Oxytocin inhibits the reaction [the compound results in decreased superoxide dismutase activity], in Plasma (PMID 27402529)
- the compound results in decreased swimming behavior (PMID 32733244)
- O-1602 compound inhibits the reaction [the compound results in decreased swimming behavior] (PMID 32733244)
- the compound results in decreased testosterone secretion, in Leydig Cells, Cells, Cultured (PMID 38205621)

Compound: Corticosterone (MeSH D003345)
